MetaCyc pathway: naringenin biosynthesis (engineered)

6 reactions in ModelSEED biochemistry, ordered through shared intermediates.

1. rxn00530 | L-tyrosine ammonia-lyase (trans-p-hydroxycinnamate-forming) | L-Tyrosine => NH3 + 4-Coumarate | EC 4.3.1.23, 4.3.1.25
2. rxn01182 | 4-Coumarate:CoA ligase (AMP-forming) | ATP + CoA + 4-Coumarate <=> PPi + AMP + 4-Coumaroyl-CoA | EC 6.2.1.12; dG'0 -2.8 +/- 0.4 kcal/mol (eQuilibrator)
3. rxn01178 | NARINGENIN-CHALCONE-SYNTHASE-RXN | 3 Malonyl-CoA + 4-Coumaroyl-CoA => 4 CoA + 3 CO2 + Apigenin
4. rxn30613 | APIGNAR-RXN | Naringenin => 3 H+ + Apigenin
5. rxn01179 | Malonyl-CoA:4-Coumaroyl-CoA malonyltransferase(cyclizing) | 3 H+ + 3 Malonyl-CoA + 4-Coumaroyl-CoA => 4 CoA + 3 CO2 + Isosalipurpol | EC 2.3.1.74
6. rxn19170 | Naringenin chalcone isomerase | Isosalipurpol => Naringenin | EC 5.5.1.6

Classes: Flavonoid Biosynthesis; Phenylpropanoid Derivative Biosynthesis; Secondary Metabolite Biosynthesis